Organism: Homo sapiens
Source: miRTarBase
Content: experimentally tested microRNA to target interactions; genes are those of the organism named

Weak evidence from HITS-CLIP, PMID 19536157 (2):
- ATF7IP (activating transcription factor 7 interacting protein)
- MAK16 (MAK16 homolog)

Weak evidence from HITS-CLIP, PMID 23313552 (2):
STX6, TSLIG3B

Weak evidence from HITS-CLIP, PMID 23824327 (4):
- OSTM1 (osteoclastogenesis associated transmembrane protein 1)
- CCR6 (C-C motif chemokine receptor 6)
- GNAQ (G protein subunit alpha q)
- CLIC5 (CLIC family member 5)

Weak evidence from HITS-CLIP, PMID 27418678 (1):
EPM2AIP1

Weak evidence from PAR-CLIP, PMID 20371350 (4):
GRPEL2, PRAMEF1, PRRC2C, ZNF567

Weak evidence from PAR-CLIP, PMID 21572407 (3):
PDCD4, TMEM170A, E2F3

Weak evidence from PAR-CLIP, PMID 22012620 (5):
FRS2, JMJD1C, RNF125, SENP1, STXBP5L

Weak evidence from PAR-CLIP, PMID 22100165 (6):
- ANXA11 (annexin A11)
- RABIF (RAB interacting factor)
- MCM9 (minichromosome maintenance 9 homologous recombination repair factor)
- ZNF772 (zinc finger protein 772)
- SP8 (Sp8 transcription factor)
- FMNL3 (formin like 3)

Weak evidence from PAR-CLIP, PMID 23446348 (6):
- RPRD2 (regulation of nuclear pre-mRNA domain containing 2)
- ZNF460 (zinc finger protein 460)
- KLHL15 (kelch like family member 15)
- UQCRB (ubiquinol-cytochrome c reductase binding protein)
- EIF1AX (eukaryotic translation initiation factor 1A X-linked)
- PURG (purine rich element binding protein G)

Weak evidence from PAR-CLIP, PMID 23592263 (5):
CCDC9B, FOXN2, GID4, PPP2R1B, PTPN14

Weak evidence from PAR-CLIP, PMID 24398324 (1):
NRF1

Weak evidence from PAR-CLIP, PMID 26701625 (3):
NUMBL PRR14L RAB5B

Weak evidence from PAR-CLIP, PMID 27292025 (2):
ESCO1, RDH11

microRNA: hsa-miR-5579-3p
